# acyl-lipid delta12-acetylenase
KEGG ortholog K08262
EC: 1.14.19.39

## Reactions catalysed
- Linoleate + 2 Ferrocytochrome b5 + Oxygen + 2 H+ <=> Crepenynate + 2 Ferricytochrome b5 + 2 H2O (R05740)

## Pathways
- Linoleic acid metabolism (map00591)

## Functional classification
- Enzymes > 1. Oxidoreductases > 1.14  Acting on paired donors, with incorporation or reduction of molecular oxygen > 1.14.19  With oxidation of a pair of donors resulting in the reduction of O2 to two molecules of water > 1.14.19.39  acyl-lipid Delta12-acetylenase

## Cross-references
- GO: 0016720

## References
- Lee M et al. Identification of non-heme diiron proteins that catalyze triple bond and epoxy group formation. Science 280:915-8 (1998) PMID:9572738
